Expression of the Immune Checkpoint Protein VISTA Is Differentially Regulated by the TGFB1 – Smad3 Signaling Pathway in Rapidly Proliferating Human Cells and T Lymphocytes
Expression of the Immune Checkpoint Protein VISTA Is Differentially Regulated by the TGF-β1 – Smad3 Signaling Pathway in Rapidly Proliferating Human Cells and T Lymphocytes. Stephanie Schlichtner, et al. Front Med (Lausanne). 2022;9:790995. PMC8866318, F4

Possible mechanisms underlying the differential regulation of protein (and in particular, VISTA) expression by the TGF-β-Smad3 pathway. (A) Changes in cell surface-based TGFBR levels. An example where galectin-9 expression is upregulated, and VISTA is downregulated is shown. The key message of this scheme is that the expression of target proteins could be differentially regulated by the TGF-β-Smad3 pathway, recruiting Smad4/TRIM33 co-activators. Differential responses are possibly determined by alterations of TGFBR levels on the surface of target cells. In the second scenario, “a” and “b” represent numbers of respective protein molecules. (B) Possibility of activation of a hypothetical protein-repressor of VSIG is depicted; (C) TGF-β-triggered changes in the localization of VSIG-containing locus during nuclear compartmentalisation in cell types where VISTA is downregulated by TGF-β (most likely scenario).

Automatic matches of the figure's words to Mus musculus gene names (unchecked): Th, Vit, tor, Lar
